# hsa-miR-6780b-5p

Organism: Homo sapiens
Source: miRTarBase
Content: experimentally tested microRNA to target interactions; genes are those of the organism named

Weak evidence from HITS-CLIP, PMID 19536157 (6):
ARL6IP4, C3orf36, GPR26, INSIG2, KIF6, NKIRAS2

Weak evidence from HITS-CLIP, PMID 21572407 (1):
UGT2B4

Weak evidence from HITS-CLIP, PMID 22927820 (1):
MC2R

Weak evidence from HITS-CLIP, PMID 23313552 (5):
ANGEL1, DCAF16, MIER3, SELENOI, ZNF708

Weak evidence from HITS-CLIP, PMID 23824327 (3):
TESMIN, OSMR, TET3

Weak evidence from PAR-CLIP, PMID 20371350 (12):
MIDN, COL1A2, HSPB6, RTN3, CCDC137, TMEM69, SP1, TRIM21, ZNF703, CDT1, MARVELD1, IQSEC3

Weak evidence from PAR-CLIP, PMID 21572407 (5):
CSNK2A1, HOXD13, MARCHF9, ORMDL3, SKI

Weak evidence from PAR-CLIP, PMID 22012620 (4):
RPRD2 SCIN TRIM71 FRK

Weak evidence from PAR-CLIP, PMID 22100165 (8):
DRAXIN EMX1 WBP1L MRO WNT9B NCEH1 BCL2L13 CNKSR3

Weak evidence from PAR-CLIP, PMID 22291592 (2):
- AHCYL2 (adenosylhomocysteinase like 2)
- PADI1 (peptidyl arginine deiminase 1)

Weak evidence from PAR-CLIP, PMID 23446348 (8):
- ANKRD45 (ankyrin repeat domain 45)
- DYNAP (dynactin associated protein)
- FKBP1A (FKBP prolyl isomerase 1A)
- GDI1 (GDP dissociation inhibitor 1)
- GLUL (glutamate-ammonia ligase)
- MAPK1 (mitogen-activated protein kinase 1)
- POM121C (POM121 transmembrane nucleoporin C)
- TUBB2A (tubulin beta 2A class IIa)

Weak evidence from PAR-CLIP, PMID 23592263 (119):
- ABHD14B (abhydrolase domain containing 14B)
- ABHD2 (abhydrolase domain containing 2, acylglycerol lipase)
- ADO (2-aminoethanethiol dioxygenase)
- AEN (apoptosis enhancing nuclease)
- ALDH3B1 (aldehyde dehydrogenase 3 family member B1)
- ALPK3 (alpha kinase 3)
- APH1A (aph-1A gamma-secretase subunit)
- AR (androgen receptor)
- ARIH1 (ariadne RBR E3 ubiquitin protein ligase 1)
- ARRB2 (arrestin beta 2)
- ASXL3 (ASXL transcriptional regulator 3)
- AZIN1 (antizyme inhibitor 1)
- B3GALNT2 (beta-1,3-N-acetylgalactosaminyltransferase 2)
- BBC3 (BCL2 binding component 3)
- BCL2L2-PABPN1 (BCL2L2-PABPN1 readthrough)
- BICRA (BRD4 interacting chromatin remodeling complex associated protein)
- C19orf47 (chromosome 19 open reading frame 47)
- C20orf96 (chromosome 20 open reading frame 96)
- CACNB1 (calcium voltage-gated channel auxiliary subunit beta 1)
- CAVIN1 (caveolae associated protein 1)
- CDK14 (cyclin dependent kinase 14)
- CITED4 (Cbp/p300 interacting transactivator with ED-rich tail 4)
- CNOT6L (CCR4-NOT transcription complex subunit 6 like)
- CRTC2 (CREB regulated transcription coactivator 2)
- DDX11 (DEAD/H-box helicase 11)
- DPM2 (dolichyl-phosphate mannosyltransferase subunit 2, regulatory)
- DUSP9 (dual specificity phosphatase 9)
- E2F3 (E2F transcription factor 3)
- EIF4H (eukaryotic translation initiation factor 4H)
- EPB41L4B (erythrocyte membrane protein band 4.1 like 4B)
- ERG28 (ergosterol biosynthesis 28 homolog)
- FBXL18 (F-box and leucine rich repeat protein 18)
- FEM1A (fem-1 homolog A)
- FN3K (fructosamine 3 kinase)
- FOSL1 (FOS like 1, AP-1 transcription factor subunit)
- FXYD1 (FXYD domain containing ion transport regulator 1)
- GBA2 (glucosylceramidase beta 2)
- GPR20 (G protein-coupled receptor 20)
- GPR35 (G protein-coupled receptor 35)
- GRINA (glutamate ionotropic receptor NMDA type subunit associated protein 1)
- GRSF1 (G-rich RNA sequence binding factor 1)
- HDLBP (high density lipoprotein binding protein)
- ILK (integrin linked kinase)
- ISL2 (ISL LIM homeobox 2)
- ITM2C (integral membrane protein 2C)
- JUND (JunD proto-oncogene, AP-1 transcription factor subunit)
- KDM5C (lysine demethylase 5C)
- KLHDC3 (kelch domain containing 3)
- LCOR (ligand dependent nuclear receptor corepressor)
- LENG8 (leukocyte receptor cluster member 8)
- LHFPL3 (LHFPL tetraspan subfamily member 3)
- LRRC58 (leucine rich repeat containing 58)
- MARK2 (microtubule affinity regulating kinase 2)
- MAT2A (methionine adenosyltransferase 2A)
- MATCAP1 (microtubule associated tyrosine carboxypeptidase 1)
- MAX (MYC associated transcriptional regulator X)
- MPLKIP (M-phase specific PLK1 interacting protein)
- MPRIP (myosin phosphatase Rho interacting protein)
- MRE11 (MRE11 double strand break repair nuclease)
- MRPL12 (mitochondrial ribosomal protein L12)
- MRRF (mitochondrial ribosome recycling factor)
- NOL10 (nucleolar protein 10)
- NTN1 (netrin 1)
- NXPH3 (neurexophilin 3)
- OLR1 (oxidized low density lipoprotein receptor 1)
- OTUB1 (OTU deubiquitinase, ubiquitin aldehyde binding 1)
- PABPN1 (poly(A) binding protein nuclear 1)
- PAQR5 (progestin and adipoQ receptor family member 5)
- PEDS1 (plasmanylethanolamine desaturase 1)
- PEDS1-UBE2V1 (PEDS1-UBE2V1 readthrough)
- PFKFB2 (6-phosphofructo-2-kinase/fructose-2,6-biphosphatase 2)
- PIGP (phosphatidylinositol glycan anchor biosynthesis class P)
- PKNOX2 (PBX/knotted 1 homeobox 2)
- PLXND1 (plexin D1)
- POGZ (pogo transposable element derived with ZNF domain)
- PRICKLE4 (prickle planar cell polarity protein 4)
- PRRC2A (proline rich coiled-coil 2A)
- RAB15 (RAB15, member RAS oncogene family)
- RAB36 (RAB36, member RAS oncogene family)
- RARA (retinoic acid receptor alpha)
- REPIN1 (replication initiator 1)
- RGP1 (RGP1 partner of RAB6A GEF complex)
- RNF11 (ring finger protein 11)
- RREB1 (ras responsive element binding protein 1)
- RTBDN (retbindin)
- SDK1 (sidekick cell adhesion molecule 1)
- SERINC1 (serine incorporator 1)
- SESN2 (sestrin 2)
- SGPL1 (sphingosine-1-phosphate lyase 1)
- SH3PXD2A (SH3 and PX domains 2A)
- SHMT2 (serine hydroxymethyltransferase 2)
- SHOC2 (SHOC2 leucine rich repeat scaffold protein)
- SIX3 (SIX homeobox 3)
- SLC27A1 (solute carrier family 27 member 1)
- SLC35F6 (solute carrier family 35 member F6)
- SLC9A1 (solute carrier family 9 member A1)
- SNX19 (sorting nexin 19)
- SREBF1 (sterol regulatory element binding transcription factor 1)
- STS (steroid sulfatase)
- TAF12 (TATA-box binding protein associated factor 12)
- TAGLN2 (transgelin 2)
- TLR5 (toll like receptor 5)
- TNPO2 (transportin 2)
- TP53 (tumor protein p53)
- TPP1 (tripeptidyl peptidase 1)
- TRAM1 (translocation associated membrane protein 1)
- TRMT9B (tRNA methyltransferase 9B (putative))
- UBE2V1 (ubiquitin conjugating enzyme E2 V1)
- UNC5B (unc-5 netrin receptor B)
- UNK (unk zinc finger)
- VPS37C (VPS37C subunit of ESCRT-I)
- VPS72 (vacuolar protein sorting 72 homolog)
- WDTC1 (WD and tetratricopeptide repeats 1)
- YWHAE (tyrosine 3-monooxygenase/tryptophan 5-monooxygenase activation protein epsilon)
- ZFYVE27 (zinc finger FYVE-type containing 27)
- ZNF385A (zinc finger protein 385A)
- ZNF444 (zinc finger protein 444)
- ZNF467 (zinc finger protein 467)
- ZNF689 (zinc finger protein 689)

Weak evidence from PAR-CLIP, PMID 24398324 (4):
RBPJL, ZCCHC3, PHLDA3, NRBP1

Weak evidence from PAR-CLIP, PMID 26701625 (46):
ANKRD52, ATXN1L, C1D, CERS2, CFL1, CHERP, CLDN4, COPZ1, ECE1, FOXJ2, GLIS2, HIC2, HOXD3, LIMK1, LSM2, MAFG, MKNK2, MRPL44, MYH14, NAB2, NACC1, PKM, PLEKHM1, PTK7, PYCR1,
RALY, REEP4, RHOC, SBF1, SBNO1, SENP2, SH3GL1, SLC7A5, SMARCD1, SMC1A, SMYD5, STK35, SUSD6, SZRD1, TEX261, TMEM86B, UBE2Z, USP12, ZBTB20, ZBTB46, ZSCAN25

Weak evidence from PAR-CLIP, PMID 27292025 (8):
- CRK (CRK proto-oncogene, adaptor protein)
- CYRIA (CYFIP related Rac1 interactor A)
- DUSP8 (dual specificity phosphatase 8)
- NDUFB11 (NADH:ubiquinone oxidoreductase subunit B11)
- PTGIS (prostaglandin I2 synthase)
- SYNGR2 (synaptogyrin 2)
- TLN1 (talin 1)
- TOR2A (torsin family 2 member A)
